# ETS2 (ETS proto-oncogene 2, transcription factor)

Organism: Homo sapiens
Source: OmniPath curated transcription factor targets

Targets, with the resources that list them (37):
- ANGPT2 (angiopoietin 2): CollecTRI, DoRothEA, RegNetwork, TRED, TRRUST; PMID 15003510
- ANPEP (alanyl aminopeptidase, membrane): CollecTRI, DoRothEA, ExTRI, RegNetwork, TFactS, TRED, TRRD, TRRUST; PMID 14507917
- APP (amyloid beta precursor protein): CollecTRI, DoRothEA, ExTRI, GEREDB, TRRUST; PMID 12890557, 20036849
- BGLAP (bone gamma-carboxyglutamate protein): CollecTRI, SIGNOR; PMID 11175361
- CD163 (CD163 molecule): CollecTRI, DoRothEA, RegNetwork, TRED, TRRUST; PMID 10725797
- CDK1 (cyclin dependent kinase 1): CollecTRI, DoRothEA, DoRothEA-A, PAZAR, RegNetwork, TRED, TRRUST; PMID 12760745, 7867724
- CDKN1A (cyclin dependent kinase inhibitor 1A): ARACNe-GTEx, CollecTRI, DoRothEA, ExTRI, NTNU.Curated, TRRUST; PMID 10982390, 11114728
- CDKN2A (cyclin dependent kinase inhibitor 2A): CollecTRI, DoRothEA, DoRothEA-A, ExTRI, HTRI, HTRIdb, NTNU.Curated, TRRUST; PMID 11234019, 17370299, 19340300
- CGA (glycoprotein hormones, alpha polypeptide): CollecTRI, DoRothEA, ExTRI, NTNU.Curated, RegNetwork, TRED, TRRUST; PMID 15637148, 22446105
- CHRNE (cholinergic receptor nicotinic epsilon subunit): CollecTRI, DoRothEA, ExTRI, GEREDB, RegNetwork, TFactS, TRED, TRRUST; PMID 9448324, 9677435
- CSF2 (colony stimulating factor 2): CollecTRI, CytReg, DoRothEA, ExTRI, GEREDB, RegNetwork, TRED, TRRUST; PMID 12646185
- CSF3R (colony stimulating factor 3 receptor): CollecTRI, DoRothEA, RegNetwork, TRED, TRRUST; PMID 7964503
- CXCL8 (C-X-C motif chemokine ligand 8): CollecTRI, CytReg, DoRothEA, TRRUST; PMID 12438253
- EGR1 (early growth response 1): CollecTRI, DoRothEA, KEGG, RegNetwork, TRED, TRRUST; PMID 9207063
- ERG (ETS transcription factor ERG): ARACNe-GTEx, CollecTRI, DoRothEA, HOCOMOCO, RegNetwork, TRED, TRRUST; PMID 7731694
- FLI1 (Fli-1 proto-oncogene, ETS transcription factor): CollecTRI, DoRothEA, ExTRI, HOCOMOCO, NTNU.Curated, RegNetwork, TRED, TRRUST; PMID 19829305
- IBSP (integrin binding sialoprotein): CollecTRI, SIGNOR; PMID 11175361
- ICAM1 (intercellular adhesion molecule 1): ARACNe-GTEx, CollecTRI, DoRothEA, ExTRI, GEREDB, TRRUST; PMID 9572487
- IL12B (interleukin 12B): CollecTRI, DoRothEA, DoRothEA-A, ExTRI, GEREDB, PAZAR, RegNetwork, TRED, TRRUST; PMID 10657616, 16518544, 8958954, 9234715, 9497375
- IL5 (interleukin 5): CollecTRI, CytReg, DoRothEA, ExTRI, GEREDB, RegNetwork, TRED, TRRUST; PMID 10212281, 19487701
- JAK3 (Janus kinase 3): CollecTRI, DoRothEA, DoRothEA-A, HTRI, HTRIdb, RegNetwork, TRED; PMID 12794134
- LCK (LCK proto-oncogene, Src family tyrosine kinase): CollecTRI, DoRothEA, TRRUST; PMID 7970721
- MDM2 (MDM2 proto-oncogene): CollecTRI, DoRothEA, ExTRI, RegNetwork, TRED, TRRUST; PMID 12750288
- MMP1 (matrix metallopeptidase 1): CollecTRI, DoRothEA, ExTRI, NTNU.Curated, TRRUST; PMID 21244711
- MMP2 (matrix metallopeptidase 2): CollecTRI, DoRothEA, ExTRI, GEREDB, NTNU.Curated, TRRUST; PMID 19939245, 22108824
- MMP3 (matrix metallopeptidase 3): CollecTRI, DoRothEA, ExTRI, GEREDB, RegNetwork, TRED, TRRUST; PMID 10358095, 8957070, 9334186
- MMP9 (matrix metallopeptidase 9): CollecTRI, DoRothEA, ExTRI, RegNetwork, TRED, TRRUST; PMID 12438253, 19411629
- MSR1 (macrophage scavenger receptor 1): CollecTRI, DoRothEA, RegNetwork, TRED, TRRUST; PMID 8114743
- MYC (MYC proto-oncogene, bHLH transcription factor): ARACNe-GTEx, CollecTRI, DoRothEA, GEREDB, RegNetwork, TRED, TRRUST; PMID 22108824, 9500466
- PDE7A (phosphodiesterase 7A): CollecTRI, DoRothEA, RegNetwork, TRED, TRRUST; PMID 12737631
- SPARC (secreted protein acidic and cysteine rich): CollecTRI, SIGNOR; PMID 11175361
- SPP1 (secreted phosphoprotein 1): CollecTRI, DoRothEA, ExTRI, NTNU.Curated, RegNetwork, SIGNOR, TRED; PMID 10854070, 11175361
- TERT (telomerase reverse transcriptase): CollecTRI, DoRothEA, ExTRI, NTNU.Curated, RegNetwork, TRED, TRRUST; PMID 14611815, 17986575, 18586674, 21763315
- TLR9 (toll like receptor 9): CollecTRI, DoRothEA, ExTRI, NTNU.Curated, TRRUST; PMID 15294971
- TNC (tenascin C): CollecTRI, DoRothEA, ExTRI, GEREDB, NTNU.Curated, TRRUST; PMID 10618716, 16245312
- TP53 (tumor protein p53): CollecTRI, DoRothEA, ExTRI, FANTOM4, NTNU.Curated, RegNetwork, TRED, TRRUST; PMID 10510472, 8649821
- VWF (von Willebrand factor): CollecTRI, DoRothEA, RegNetwork, TRED, TRRUST; PMID 9444957
